methylamine dehydrogenase heavy chain
KEGG ortholog K15229
Symbol: mauB
EC: 1.4.9.1

Reactions catalysed
* Methylamine + H2O + 2 Amicyanin <=> Formaldehyde + Ammonia + 2 Reduced amicyanin + 2 H+ (R00606)

Pathways
* Methane metabolism (map00680)
* Metabolic pathways (map01100)
* Microbial metabolism in diverse environments (map01120)

Functional classification
* Enzymes > 1. Oxidoreductases > 1.4  Acting on the CH-NH2 group of donors > 1.4.9  With a copper protein as acceptor > 1.4.9.1  methylamine dehydrogenase (amicyanin)

Cross-references
* GO: 0030058

References
* Chistoserdov AY et al. Genetic organization of the mau gene cluster in Methylobacterium extorquens AM1: complete nucleotide sequence and generation and characteristics of mau mutants. J Bacteriol 176:4052-65 (1994) PMID:8021187
